Organism: Nitrobacter winogradskyi (strain ATCC 25391 / DSM 10237 / CIP 104748 / NCIMB 11846 / Nb-255)

Sub-pathway: ADP-L-glycero-beta-D-manno-heptose from D-glycero-beta-D-manno-heptose 7-phosphate
Step 1 of 4: Bifunctional protein HldE, gene hldE (Nwi_1071), UniProt Q3STQ8, EC 2.7.1.167, 2.7.7.70
  D-glycero-beta-D-manno-heptose 7-phosphate + ATP = D-glycero-beta-D-manno-heptose 1,7-bisphosphate + ADP + H(+) [RHEA:27473]
  D-glycero-beta-D-manno-heptose 1-phosphate + ATP + H(+) = ADP-D-glycero-beta-D-manno-heptose + diphosphate [RHEA:27465]
  Function: Catalyzes the phosphorylation of D-glycero-D-manno-heptose 7-phosphate at the C-1 position to selectively form D-glycero-beta-D-manno-heptose-1,7-bisphosphate.
  Function: Catalyzes the ADP transfer from ATP to D-glycero-beta-D-manno-heptose 1-phosphate, yielding ADP-D-glycero-beta-D-manno-heptose.
  Evidence for the pathway: by sequence model
Step 3 of 4: Bifunctional protein HldE, gene hldE (Nwi_1071), UniProt Q3STQ8, EC 2.7.1.167, 2.7.7.70
  D-glycero-beta-D-manno-heptose 7-phosphate + ATP = D-glycero-beta-D-manno-heptose 1,7-bisphosphate + ADP + H(+) [RHEA:27473]
  D-glycero-beta-D-manno-heptose 1-phosphate + ATP + H(+) = ADP-D-glycero-beta-D-manno-heptose + diphosphate [RHEA:27465]
  Function: Catalyzes the phosphorylation of D-glycero-D-manno-heptose 7-phosphate at the C-1 position to selectively form D-glycero-beta-D-manno-heptose-1,7-bisphosphate.
  Function: Catalyzes the ADP transfer from ATP to D-glycero-beta-D-manno-heptose 1-phosphate, yielding ADP-D-glycero-beta-D-manno-heptose.
  Evidence for the pathway: by sequence model

Pathway: ADP-L-glycero-beta-D-manno-heptose biosynthesis (nucleotide-sugar biosynthesis) in Nitrobacter winogradskyi (strain ATCC 25391 / DSM 10237 / CIP 104748 / NCIMB 11846 / Nb-255).
